3,4-Dihydroxybenzoate
KEGG compound C00230
Also called: 3,4-Dihydroxybenzoic acid; Protocatechuate; Protocatechuic acid

## Properties
Formula: C7H6O4
Exact mass: 154.0266
Mol weight: 154.12

## Reactions
3,4-Dihydroxybenzoate <=> Catechol + CO2 (R00822, EC 4.1.1.63)
4-Hydroxybenzoate + Oxygen + NADH + H+ <=> 3,4-Dihydroxybenzoate + NAD+ + H2O (R01296, EC 1.14.13.33)
4-Hydroxybenzoate + Oxygen + NADPH + H+ <=> 3,4-Dihydroxybenzoate + NADP+ + H2O (R01298, EC 1.14.13.2, 1.14.13.33)
3-Dehydroshikimate <=> 3,4-Dihydroxybenzoate + H2O (R01627, EC 4.2.1.118)
3-Hydroxybenzoate + Oxygen + NADPH + H+ <=> 3,4-Dihydroxybenzoate + NADP+ + H2O (R01628, EC 1.14.13.23)
3,4-Dihydroxybenzoate + Oxygen + NADH + H+ <=> Benzene-1,2,4-triol + CO2 + NAD+ + H2O (R01629, EC 1.14.13.64, 1.13.11.-)
3,4-Dihydroxybenzoate + Oxygen + NADPH + H+ <=> Benzene-1,2,4-triol + CO2 + NADP+ + H2O (R01630, EC 1.14.13.64, 1.13.11.-)
3,4-Dihydroxybenzoate + Oxygen <=> 3-Carboxy-cis,cis-muconate (R01631, EC 1.13.11.3)
3,4-Dihydroxybenzoate + Oxygen <=> 4-Carboxy-2-hydroxymuconate semialdehyde (R01632, EC 1.13.11.8)
(3S,4R)-3,4-Dihydroxycyclohexa-1,5-diene-1,4-dicarboxylate + NAD+ <=> 3,4-Dihydroxybenzoate + CO2 + NADH + H+ (R01633, EC 1.3.1.53)
3,4-Dihydroxyphthalate <=> 3,4-Dihydroxybenzoate + CO2 (R01634, EC 4.1.1.69)
4,5-Dihydroxyphthalate <=> 3,4-Dihydroxybenzoate + CO2 (R01635, EC 4.1.1.55)
4-Sulfobenzoate + Oxygen + NADH + H+ <=> 3,4-Dihydroxybenzoate + Sulfite + NAD+ (R01636, EC 1.14.12.8)
3,4-Dihydroxybenzoate <=> Gallate (R01637)
Vanillate + Oxygen + NADH + H+ <=> 3,4-Dihydroxybenzoate + NAD+ + H2O + Formaldehyde (R05274, EC 1.14.13.82)
3,4-Dihydroxybenzoate + Ammonia <=> 4-Aminobenzoate + Oxygen + 2 H+ (R05280, EC 1.14.12.-)
Vanillate + Cob(I)alamin <=> 3,4-Dihydroxybenzoate + Methylcobalamin (R07668, EC 2.1.1.382, 2.1.1.-)
Vanillate + Tetrahydrofolate <=> 3,4-Dihydroxybenzoate + 5-Methyltetrahydrofolate (R10136, EC 2.1.1.341)
4-Hydroxyisophthalate + Oxygen + NADH + H+ <=> 3,4-Dihydroxybenzoate + H2O + NAD+ + CO2 (R11197, EC 1.14.13.-)
4-Hydroxyisophthalate + Oxygen + NADPH + H+ <=> 3,4-Dihydroxybenzoate + H2O + NADP+ + CO2 (R11198, EC 1.14.13.-)
3,4-Dihydroxybenzoate + 2 NADPH + 2 Bromide + 2 Oxygen + 4 H+ <=> 3,5-Dibromobenzene-1,2-diol + 2 NADP+ + CO2 + 4 H2O (R12018, EC 1.14.19.55)
3,4-Dihydroxybenzoate + NADPH + Bromide + Oxygen + 2 H+ <=> 3-Bromo-4,5-dihydroxybenzoate + NADP+ + 2 H2O (R12019, EC 1.14.19.55)
ATP + 3,4-Dihydroxybenzoate + Aryl-carrier protein <=> AMP + Diphosphate + 3,4-Dihydroxybenzoyl-[aryl-carrier protein] (R12575, EC 6.2.1.62)
ATP + 3,4-Dihydroxybenzoate <=> Diphosphate + (3,4-Dihydroxybenzoyl)adenylate (R12576, EC 6.2.1.62)
4-Hydroxylaminobenzoate + H2O <=> 3,4-Dihydroxybenzoate + Ammonia (R13558, EC 4.3.3.-)

## Pathways
Benzoate degradation (map00362)
Phenylalanine, tyrosine and tryptophan biosynthesis (map00400)
Toluene degradation (map00623)
Polycyclic aromatic hydrocarbon degradation (map00624)
Aminobenzoate degradation (map00627)
Biosynthesis of various siderophores (map00975)
Biosynthesis of phenylpropanoids (map01061)
Metabolic pathways (map01100)
Biosynthesis of secondary metabolites (map01110)
Microbial metabolism in diverse environments (map01120)
Degradation of aromatic compounds (map01220)

## Modules
Phthalate degradation, phthalate => protocatechuate (M00623)
Terephthalate degradation, terephthalate => 3,4-dihydroxybenzoate (M00624)
Phthalate degradation, phthalate => protocatechuate (M00636)
Petrobactin biosynthesis, spermidine => petrobactin (M01060)

## Classification
Dietary phytochemicals [br08012.html] > Flavonoids

## Cross-references
CAS: 99-50-3
PubChem: 3529
ChEBI: 36062 36241
KNApSAcK: C00002668
PDB-CCD: DHB[PDBj]
J-GLOBAL: J11.618A
